RPN6 (SGD:S000002255)
Organism: Saccharomyces cerevisiae S288C
Type: Gene Ontology causal activity model

Annotated activities:
- RPN6 acts in proteasome assembly [mutant phenotype: PMID 12486135]
- RPN6 acts in ubiquitin-dependent protein catabolic process [mutant phenotype: PMID 12486135]
- RPN6 has structural molecule activity [mutant phenotype: PMID 12486135]
Other statements:
- RPN6 (located in proteasome storage granule) [direct assay: PMID 18504300]
- RPN6 (part of proteasome regulatory particle, lid subcomplex) [direct assay: PMID 9741626]